# pebp1, phosphatidylethanolamine binding protein 1 (Danio rerio)

Lipid-related gene in the LIPID MAPS Proteome Database (LMP011770). Gene ID 406627. UniProt Q6NYS4.

Synonyms: pbp; zgc:56033; zgc:76942
Domains: Phosphatidylethanolamine-binding protein PEBP